DNA nucleotidylexotransferase
Rhea reaction RHEA:22508 (part 3 of 4)

Enzyme classification: EC 2.7.7.31, DNA nucleotidylexotransferase; EC 2.7.7.49, RNA-directed DNA polymerase; EC 2.7.7.7, DNA-directed DNA polymerase
Equation: DNA(n) + a 2'-deoxyribonucleoside 5'-triphosphate = DNA(n+1) + diphosphate
Left side:
- DNA(n): POLYMER:17339; formula H2O(C5H7O5PR)n, charge (0)(-1)n; polymer of CHEBI:173112
- a 2'-deoxyribonucleoside 5'-triphosphate [2'-deoxyribonucleoside 5'-triphosphate(4−)]: CHEBI:61560; formula C5H8O12P3R, charge -4; SMILES *[C@H]1C[C@H](O)[C@@H](COP(=O)([O-])OP(=O)([O-])OP(=O)([O-])[O-])O1
Right side:
- DNA(n+1): POLYMER:17340; formula H2O(C5H7O5PR)n+1, charge (0)(-1)n+1; polymer of CHEBI:173112
- diphosphate [diphosphate(3−)]: CHEBI:33019; formula HO7P2, charge -3; SMILES O=P([O-])([O-])OP(=O)([O-])O
Status: approved, chemically balanced.
Gene Ontology function: GO:0034061 DNA polymerase activity
Cross-references: EcoCyc DNA-NUCLEOTIDYLEXOTRANSFERASE-RXN; MetaCyc DNA-NUCLEOTIDYLEXOTRANSFERASE-RXN; EcoCyc DNA-DIRECTED-DNA-POLYMERASE-RXN; MetaCyc DNA-DIRECTED-DNA-POLYMERASE-RXN; KEGG R00379
General form of 2 reaction(s):
- dZTP + DNA(n) = DNA(n)-Z + diphosphate (RHEA:67728)
- DNA(n) + dCTP = DNA(n)-C + diphosphate (RHEA:86319)

- Nasonia vitripennis (Parasitic wasp): Retrovirus-related Pol polyprotein from type-1 retrotransposable element R1 (Q03269; by sequence model); Retrovirus-related Pol polyprotein from type-1 retrotransposable element R1 2 (Q03270; by sequence model); Retrovirus-related Pol polyprotein from type-1 retrotransposable element R1 3 (Q03271; by sequence model); Retrovirus-related Pol polyprotein from type-1 retrotransposable element R1 4 (Q03272); Retrovirus-related Pol polyprotein from type-1 retrotransposable element R2 (Q03278; by sequence model)
- Natronomonas pharaonis (strain ATCC 35678 / DSM 2160 / CIP 103997 / JCM 8858 / NBRC 14720 / NCIMB 2260 / Gabara) (Halobacterium pharaonis): polC, DNA polymerase II large subunit (Q3IU54; by sequence model)
- Neisseria gonorrhoeae (strain ATCC 700825 / FA 1090): dinB, DNA polymerase IV (Q5F8N2; by sequence model)
- Neisseria meningitidis serogroup A / serotype 4A (strain DSM 15465 / Z2491): dinB, DNA polymerase IV (Q9JRG1; by sequence model); dnaE, DNA polymerase III subunit alpha (Q9JVX8)
- Neisseria meningitidis serogroup B (strain ATCC BAA-335 / MC58): dnaE, DNA polymerase III subunit alpha (Q9JXZ2); dinB, DNA polymerase IV (Q9JYS8; by sequence model)
- Neisseria meningitidis serogroup C / serotype 2a (strain ATCC 700532 / DSM 15464 / FAM18): dinB, DNA polymerase IV (A1KUQ3; by sequence model)
- Neurospora crassa: Probable DNA polymerase (P33537)
- Neurospora crassa (strain ATCC 24698 / 74-OR23-1A / CBS 708.71 / DSM 1257 / FGSC 987): mip-1, DNA polymerase gamma, mitochondrial (Q9Y767)
- Neurospora intermedia: Probable DNA polymerase (P33538)
- Nicotiana tabacum (Common tobacco): Retrovirus-related Pol polyprotein from transposon TNT 1-94 (P10978)
- Nitrosopumilus maritimus (strain SCM1): dbh, DNA polymerase IV (A9A3A9; by sequence model)
- Nocardia farcinica (strain IFM 10152): dnaE2, Error-prone DNA polymerase (Q5Z1D1; by sequence model)
- Nycticebus coucang (Malaysian slow loris) (Tardigradus coucang): LINE-1 reverse transcriptase homolog (P08548; by sequence model)
- Oceanobacillus iheyensis (strain DSM 14371 / CIP 107618 / JCM 11309 / KCTC 3954 / HTE831): dinB, DNA polymerase IV (Q8EQ56; by sequence model); polC, DNA polymerase III PolC-type (Q8EQU6; by sequence model)
- Oncorhynchus mykiss (Rainbow trout) (Salmo gairdneri): dntt, DNA nucleotidylexotransferase (Q92089; by similarity)
- Opitutus terrae (strain DSM 11246 / JCM 15787 / PB90-1): dinB, DNA polymerase IV (B1ZN03; by sequence model)
- Orangutan hepatitis B virus (isolate Somad) (HBVoru): P, Protein P (Q9J5S2; by sequence model)
- Orf virus (strain NZ2) (OV NZ-2): POL, DNA polymerase (Q84173)
- Orgyia pseudotsugata multicapsid polyhedrosis virus (OpMNPV): POL, DNA polymerase (Q83948)
- Ostreid herpesvirus 1 (isolate France) (OsHV-1) (Pacific oyster herpesvirus): ORF100, DNA polymerase (Q6R7C9)
- Ovine maedi visna related virus (strain South Africa) (SA-OMVV) (Ovine lentivirus): pol, Pol polyprotein (P16901; by sequence model)
- Oxytricha trifallax (Sterkiella histriomuscorum): TERT, Telomerase reverse transcriptase (O76332; by sequence model); DNA polymerase alpha catalytic subunit (Q27152)
- Paramecium bursaria Chlorella virus 1 (PBCV-1): DPO, DNA polymerase (P30321)
- Paramecium bursaria Chlorella virus NY2A (PBCV-NY2A): DPO, DNA polymerase (P30320)
- Pasteurella multocida (strain Pm70): dinB, DNA polymerase IV (Q9CNG4; by sequence model); dnaQ, DNA polymerase III subunit epsilon (Q9CPE0); dnaE, DNA polymerase III subunit alpha (Q9CPK3)
- Pectobacterium atrosepticum (strain SCRI 1043 / ATCC BAA-672) (Erwinia carotovora subsp. atroseptica): dinB, DNA polymerase IV (Q6D1H8; by sequence model)
- Pediococcus pentosaceus (strain ATCC 25745 / CCUG 21536 / LMG 10740 / 183-1w): polC, DNA polymerase III PolC-type (Q03FS8; by sequence model)
- Pelotomaculum thermopropionicum (strain DSM 13744 / JCM 10971 / SI): dinB, DNA polymerase IV (A5D243; by sequence model)
- Petunia vein clearing virus (isolate Hohn) (PVCV): Genome polyprotein (Q6XKE6; by sequence model)
- Petunia vein clearing virus (isolate Shepherd) (PVCV): Genome polyprotein (Q91DM0; by sequence model)
- Phaeocystis pouchetii virus (PpV01): dpo, DNA polymerase (A7U6F3)
- Photorhabdus laumondii subsp. laumondii (strain DSM 15139 / CIP 105565 / TT01) (Photorhabdus luminescens subsp. laumondii): dinB, DNA polymerase IV (Q7N7B6; by sequence model)
- Picrophilus torridus (strain ATCC 700027 / DSM 9790 / JCM 10055 / NBRC 100828 / KAW 2/3): dbh, DNA polymerase IV (Q6KZW2; by sequence model); polC, DNA polymerase II large subunit (Q6L1K9; by sequence model)
- Podospora anserina (Pleurage anserina): Probable DNA polymerase (Q01529)
- Popillia japonica (Japanese beetle): Retrovirus-related Pol polyprotein from type-1 retrotransposable element R2 (Q03273); Retrovirus-related Pol polyprotein from type-1 retrotransposable element R2 (Q03274; by sequence model); Retrovirus-related Pol polyprotein from type-1 retrotransposable element R2 (Q03275; by sequence model); Retrovirus-related Pol polyprotein from type-1 retrotransposable element R1 (Q03276); Retrovirus-related Pol polyprotein from type-1 retrotransposable element R2 (Q05118; by sequence model)
- Protochlamydia amoebophila (strain UWE25): dinB, DNA polymerase IV (Q6MA55; by sequence model)
- Pseudoalteromonas atlantica (strain T6c / ATCC BAA-1087): dinB, DNA polymerase IV (Q15YP8; by sequence model)
- Pseudoalteromonas translucida (strain TAC 125): dinB, DNA polymerase IV (Q3II35; by sequence model)
- Pseudomonas aeruginosa (strain ATCC 15692 / DSM 22644 / CIP 104116 / JCM 14847 / LMG 12228 / 1C / PRS 101 / PAO1): holC, DNA polymerase III subunit chi (O68823); holB, DNA polymerase III subunit delta' (P52024); polA, DNA polymerase I (Q9HT80); dnaE, DNA polymerase III subunit alpha (Q9HXZ1); dinB, DNA polymerase IV (Q9I534; by sequence model); dnaE2, Error-prone DNA polymerase (Q9I5Q2; by sequence model)
- Pseudomonas aeruginosa (strain UCBPP-PA14): dinB, DNA polymerase IV (Q02I83; by sequence model)
- Pseudomonas entomophila (strain DSM 28517 / CCUG 61470 / CECT 7985 / L48): dinB, DNA polymerase IV (Q1I6D5; by sequence model)
- Pseudomonas fluorescens: dnaE, DNA polymerase III subunit alpha (Q9XDH6)
- Pseudomonas fluorescens (strain ATCC BAA-477 / NRRL B-23932 / Pf-5): dnaE2, Error-prone DNA polymerase (Q4KAD4; by sequence model)
- Pseudomonas fluorescens (strain Pf0-1): dnaE2, Error-prone DNA polymerase (Q3KBG7; by sequence model); dinB, DNA polymerase IV (Q3KH18; by sequence model)
- Pseudomonas paraeruginosa (strain DSM 24068 / PA7) (Pseudomonas aeruginosa (strain PA7)): dinB, DNA polymerase IV (A6VA50; by sequence model); dnaE2, Error-prone DNA polymerase (A6VAU7; by sequence model)
- Pseudomonas putida (strain ATCC 47054 / DSM 6125 / CFBP 8728 / NCIMB 11950 / KT2440): dnaE2, Error-prone DNA polymerase (Q88I82; by sequence model); dinB, DNA polymerase IV (Q88NK4; by sequence model)
- Pseudomonas putida (strain ATCC 700007 / DSM 6899 / JCM 31910 / BCRC 17059 / LMG 24140 / F1): dinB, DNA polymerase IV (A5VZT3; by sequence model)
- Pseudomonas putida (strain GB-1): dinB, DNA polymerase IV (B0KTK6; by sequence model)
- Pseudomonas savastanoi pv. phaseolicola (strain 1448A / Race 6) (Pseudomonas syringae pv. phaseolicola (strain 1448A / Race 6)): dinB, DNA polymerase IV (Q48FB2; by sequence model); dnaE2, Error-prone DNA polymerase (Q48IB1; by sequence model)
- Pseudomonas syringae pv. syringae (strain B728a): dnaE2, Error-prone DNA polymerase (Q4ZTG0; by sequence model); dinB, DNA polymerase IV (Q4ZWM4; by sequence model)
- Pseudomonas syringae pv. tomato (strain ATCC BAA-871 / DC3000): dinB, DNA polymerase IV (Q87Y22; by sequence model); dnaE2, Error-prone DNA polymerase (Q881T7; by sequence model)
- Psittacid herpesvirus 1 (isolate Amazon parrot/-/97-0001/1997) (PsHV-1) (Pacheco's disease virus): UL30, DNA polymerase catalytic subunit (Q6UDK1)
- Pyramimonas orientalis virus (PoV01): dpo, DNA polymerase (A7U6F2)
- Pyrococcus abyssi: polI, DNA polymerase 1 (P0CL76)
- Pyrococcus furiosus (strain ATCC 43587 / DSM 3638 / JCM 8422 / Vc1): pol, DNA polymerase (P61875); polC, DNA polymerase II large subunit (P81409; by sequence model); polB, DNA polymerase II small subunit (P81412; by sequence model)
- Pyrococcus glycovorans: pol, DNA polymerase (Q9HH06)
- Pyrococcus horikoshii (strain ATCC 700860 / DSM 12428 / JCM 9974 / NBRC 100139 / OT-3): polC, DNA polymerase II large subunit (O57861); polB, DNA polymerase II small subunit (O57863); pol, DNA polymerase (O59610)
- Pyrococcus sp. (strain GB-D): pol, DNA polymerase (Q51334)
- Pyrococcus woesei: pol, DNA polymerase (P61876)
- Radiation murine leukemia virus: pol, Gag-Pol polyprotein (P11227; by sequence model)
- Radiation murine leukemia virus (strain Kaplan): pol, Pol polyprotein (P31795)
- Ralstonia nicotianae (strain ATCC BAA-1114 / GMI1000) (Ralstonia solanacearum): dnaE2, Error-prone DNA polymerase (Q8XRN1; by sequence model); dinB, DNA polymerase IV (Q8XZ19; by sequence model)
- Ralstonia pickettii (strain 12J): dnaE2, Error-prone DNA polymerase (B2UJ29; by sequence model)
- Rat cytomegalovirus (strain Maastricht): UL54, DNA polymerase catalytic subunit (Q85428)
- Red sea bream iridovirus (RSIV): DNA polymerase (O70736)
- Rhesus cytomegalovirus (strain 68-1) (RhCMV): UL54, DNA polymerase catalytic subunit (O71121)
- Rhizobium leguminosarum: polA, DNA polymerase I (Q9S1G2)
- Rhizobium meliloti (strain 1021) (Ensifer meliloti) (Sinorhizobium meliloti): dnaE2-1, Error-prone DNA polymerase 1 (Q92LA6; by sequence model); dinB1, DNA polymerase IV 1 (Q92QM8); dinB2, DNA polymerase IV 2 (Q92XH8); dnaE2-2, Error-prone DNA polymerase 2 (Q92ZJ6; by sequence model)
- Rhodobacter capsulatus (strain ATCC BAA-309 / NBRC 16581 / SB1003): dnaQ, DNA polymerase III subunit epsilon-like protein (O68045)
- Rhodopirellula baltica (strain DSM 10527 / NCIMB 13988 / SH1): dinB, DNA polymerase IV (Q7USY7; by sequence model); dnaE2, Error-prone DNA polymerase (Q7UXK9; by sequence model)
- Rhodopseudomonas palustris (strain ATCC BAA-98 / CGA009): dnaE2, Error-prone DNA polymerase (Q6N8V0; by sequence model)
- Rhodopseudomonas palustris (strain BisA53): dnaE2, Error-prone DNA polymerase (Q07QK9; by sequence model)
- Rhodopseudomonas palustris (strain BisB5): dnaE2, Error-prone DNA polymerase (Q139V1; by sequence model)
- Rhodopseudomonas palustris (strain HaA2): dnaE2, Error-prone DNA polymerase (Q2IU52; by sequence model)
- Rice tungro bacilliform virus (isolate Philippines) (RTBV): Polyprotein P3 (P27502; by sequence model)
- Rickettsia bellii (strain RML369-C): polA, DNA polymerase I (Q1RH76; by similarity); dnaQ, DNA polymerase III subunit epsilon (Q1RJM1); dnaE, DNA polymerase III subunit alpha (Q1RKF9)
- Rickettsia conorii (strain ATCC VR-613 / Malish 7): dnaE, DNA polymerase III subunit alpha (Q92GB2); polA, DNA polymerase I (Q92GB7; by similarity); dnaQ, DNA polymerase III subunit epsilon (Q92GL1)
- Rickettsia felis (strain ATCC VR-1525 / URRWXCal2) (Rickettsia azadi): dnaE, DNA polymerase III subunit alpha (Q4UK40); dnaQ, DNA polymerase III subunit epsilon (Q4UN31); polA, DNA polymerase I (Q9RAA9; by similarity)
- Rickettsia helvetica: polA, DNA polymerase I (Q9RLB6; by similarity)
- Rickettsia prowazekii (strain Madrid E): polA, DNA polymerase I (O05949; by similarity); dnaE, DNA polymerase III subunit alpha (O05974); holc, Probable DNA polymerase III subunit chi (Q9ZC94); dnaQ, DNA polymerase III subunit epsilon (Q9ZCJ9); holA, Probable DNA polymerase III subunit delta (Q9ZDX5)
- Rickettsia typhi (strain ATCC VR-144 / Wilmington): dnaE, DNA polymerase III subunit alpha (Q68VX1); dnaQ, DNA polymerase III subunit epsilon (Q68W16); polA, DNA polymerase I (Q9RLA0; by similarity)
- Rous sarcoma virus subgroup B (strain Schmidt-Ruppin) (RSV-SR-B): gag-pol, Gag-Pol polyprotein (O92956; by sequence model)
- Rous sarcoma virus subgroup C (strain Prague) (RSV-Pr-C): gag-pol, Gag-Pol polyprotein (P03354; by sequence model)
- Ruegeria pomeroyi (strain ATCC 700808 / DSM 15171 / DSS-3) (Silicibacter pomeroyi): dnaE2, Error-prone DNA polymerase (Q5LVN0; by sequence model)
- Saccharolobus shibatae (strain ATCC 51178 / DSM 5389 / JCM 8931 / NBRC 15437 / B12) (Sulfolobus shibatae): dpo3, DNA polymerase 3 (O05706)
- Saccharolobus solfataricus (Sulfolobus solfataricus): dbh, DNA polymerase IV (P96022)
- Saccharolobus solfataricus (strain ATCC 35092 / DSM 1617 / JCM 11322 / P2) (Sulfolobus solfataricus): dpo1, DNA polymerase 1 (P26811); dpo3, DNA polymerase 3 (P95979); dpo2, DNA polymerase 2 (Q07635); dbh, DNA polymerase IV (Q97W02)
- Saccharomyces cerevisiae (Baker's yeast): TY1B, Transposon TyH3 Gag-Pol polyprotein (Q07163)
- Saccharophagus degradans (strain 2-40 / ATCC 43961 / DSM 17024): dnaE2, Error-prone DNA polymerase (Q21LY9; by sequence model)
- Saccharopolyspora erythraea (strain ATCC 11635 / DSM 40517 / JCM 4748 / NBRC 13426 / NCIMB 8594 / NRRL 2338): dnaE, DNA polymerase III subunit alpha (P34699)
- Saimiriine herpesvirus 2 (strain 11) (SaHV-2) (Herpesvirus saimiri): 9, DNA polymerase catalytic subunit (P24907)
- Salmonella arizonae (strain ATCC BAA-731 / CDC346-86 / RSK2980): dinB, DNA polymerase IV (A9MNS1; by sequence model)
- Salmonella choleraesuis (strain SC-B67): dinB, DNA polymerase IV (Q57SU1; by sequence model)
- Salmonella heidelberg (strain 579083-10): ret, Retron Se72 reverse transcriptase (P0DV89; by sequence model)
- Salmonella paratyphi A (strain ATCC 9150 / SARB42): dinB, DNA polymerase IV (Q5PF76; by sequence model)
- Salmonella paratyphi B (strain ATCC BAA-1250 / SPB7): dinB, DNA polymerase IV (A9MY13; by sequence model)
- Salmonella phage PMBT28: dpoZ, DNA polymerase DpoZ (A0A2L0V166; by similarity)
- Salmonella typhi: dnaQ, DNA polymerase III subunit epsilon (P0A1H0); dinB, DNA polymerase IV (P63990; by sequence model)
- Salmonella typhimurium (strain LT2 / SGSC1412 / ATCC 700720): dnaQ, DNA polymerase III subunit epsilon (P0A1G9); dnaE, DNA polymerase III subunit alpha (P14567); dinB, DNA polymerase IV (P63989; by sequence model); dnaX, DNA polymerase III subunit tau (P74876); polA, DNA polymerase I (Q9F173)
- Schizosaccharomyces pombe (Fission yeast): Tf1-107, Transposon Tf1-107 polyprotein (Q01910; by sequence model)
- Serratia proteamaculans (strain 568): dinB, DNA polymerase IV (A8GAC8; by sequence model)
- Sheep pulmonary adenomatosis virus (Jaagsiekte sheep retrovirus) (JSRV): pol, Gag-Pro-Pol polyprotein (P31623; by sequence model)
- Shewanella amazonensis (strain ATCC BAA-1098 / SB2B): dinB, DNA polymerase IV (A1S8M3; by sequence model)
- Shewanella baltica (strain OS155 / ATCC BAA-1091): dinB, DNA polymerase IV (A3D147; by sequence model)
- Shewanella baltica (strain OS185): dinB, DNA polymerase IV (A6WRW5; by sequence model)
- Shewanella baltica (strain OS195): dinB, DNA polymerase IV (A9L0T3; by sequence model)
- Shewanella denitrificans (strain OS217 / ATCC BAA-1090 / DSM 15013): dinB, DNA polymerase IV (Q12Q05; by sequence model)
- Shewanella frigidimarina (strain NCIMB 400): dinB, DNA polymerase IV (Q086K1; by sequence model)
- Shewanella halifaxensis (strain HAW-EB4): dinB, DNA polymerase IV (B0TQD1; by sequence model)
- Shewanella loihica (strain ATCC BAA-1088 / PV-4): dinB, DNA polymerase IV (A3QGY9; by sequence model)
- Shewanella oneidensis (strain ATCC 700550 / JCM 31522 / CIP 106686 / LMG 19005 / NCIMB 14063 / MR-1): dinB, DNA polymerase IV (Q8EHU9; by sequence model)
- Shewanella pealeana (strain ATCC 700345 / ANG-SQ1): dinB, DNA polymerase IV (A8H771; by sequence model)
- Shewanella sediminis (strain HAW-EB3): dinB, DNA polymerase IV (A8FYV3; by sequence model)
- Shewanella sp. (strain ANA-3): dinB, DNA polymerase IV (A0KTR5; by sequence model)
- Shewanella sp. (strain MR-4): dinB, DNA polymerase IV (Q0HLP0; by sequence model)
- Shewanella sp. (strain MR-7): dinB, DNA polymerase IV (Q0HY21; by sequence model)
- Shewanella sp. (strain W3-18-1): dinB, DNA polymerase IV (A1RMZ5; by sequence model)
- Shewanella woodyi (strain ATCC 51908 / MS32): dinB, DNA polymerase IV (B1KD33; by sequence model)
- Shigella boydii serotype 18 (strain CDC 3083-94 / BS512): dinB, DNA polymerase IV (B2U3S3; by sequence model)
- Shigella dysenteriae serotype 1 (strain Sd197): dinB, DNA polymerase IV (Q32J17; by sequence model)
- Shigella flexneri: holE, DNA polymerase III subunit theta (P0ABT1); dinB, DNA polymerase IV (Q83M86; by sequence model)
- Shigella sonnei (strain Ss046): dinB, DNA polymerase IV (Q3Z5A4; by sequence model)
- Simian foamy virus (isolate chimpanzee) (SFVcpz): pol, Pro-Pol polyprotein (Q87040; by sequence model)
- Simian foamy virus type 1 (SFVmac) (SFV-1): pol, Pro-Pol polyprotein (P23074; by sequence model)
- Simian foamy virus type 3 (strain LK3) (SFVagm) (SFV-3): pol, Pro-Pol polyprotein (P27401; by sequence model)
- Simian immunodeficiency virus (isolate CPZ GAB1) (SIV-cpz) (Chimpanzee immunodeficiency virus): gag-pol, Gag-Pol polyprotein (P17283; by sequence model)
- Simian immunodeficiency virus (isolate EK505) (SIV-cpz) (Chimpanzee immunodeficiency virus): gag-pol, Gag-Pol polyprotein (Q1A249; by sequence model)
- Simian immunodeficiency virus (isolate F236/smH4) (SIV-sm) (Simian immunodeficiency virus sooty mangabey monkey): gag-pol, Gag-Pol polyprotein (P12502; by sequence model)
- Simian immunodeficiency virus (isolate GB1) (SIV-mnd) (Simian immunodeficiency virus mandrill): gag-pol, Gag-Pol polyprotein (P22382; by sequence model)
- Simian immunodeficiency virus (isolate MB66) (SIV-cpz) (Chimpanzee immunodeficiency virus): gag-pol, Gag-Pol polyprotein (Q1A267; by sequence model)
- Simian immunodeficiency virus (isolate Mm142-83) (SIV-mac) (Simian immunodeficiency virus rhesus monkey): gag-pol, Gag-Pol polyprotein (P05896; by sequence model)
- Simian immunodeficiency virus (isolate Mm251) (SIV-mac) (Simian immunodeficiency virus rhesus monkey): gag-pol, Gag-Pol polyprotein (P05897; by sequence model)
- Simian immunodeficiency virus (isolate PBj14/BCL-3) (SIV-sm) (Simian immunodeficiency virus sooty mangabey monkey): gag-pol, Gag-Pol polyprotein (P19505; by sequence model)
- Simian immunodeficiency virus (isolate TAN1) (SIV-cpz) (Chimpanzee immunodeficiency virus): gag-pol, Gag-Pol polyprotein (Q8AII1; by sequence model)
- Simian immunodeficiency virus agm.grivet (isolate AGM gr-1) (SIV-agm.gri) (Simian immunodeficiency virus African green monkey grivet): gag-pol, Gag-Pol polyprotein (Q02836; by sequence model)
- Simian immunodeficiency virus agm.vervet (isolate AGM TYO-1) (SIV-agm.ver) (Simian immunodeficiency virus African green monkey vervet): gag-pol, Gag-Pol polyprotein (P05895; by sequence model)
- Simian immunodeficiency virus agm.vervet (isolate AGM155) (SIV-agm.ver) (Simian immunodeficiency virus African green monkey vervet): gag-pol, Gag-Pol polyprotein (P27973; by sequence model)
- Simian immunodeficiency virus agm.vervet (isolate AGM3) (SIV-agm.ver) (Simian immunodeficiency virus African green monkey vervet): gag-pol, Gag-Pol polyprotein (P27980; by sequence model)
- Simian retrovirus SRV-1: pol, Gag-Pro-Pol polyprotein (P04025; by sequence model)
- Simian retrovirus SRV-2: pol, Gag-Pro-Pol polyprotein (P51517; by sequence model)
- Sinorhizobium fredii (strain NBRC 101917 / NGR234): dnaE2, Error-prone DNA polymerase (C3M9Z5; by sequence model)
- Sinorhizobium medicae (strain WSM419) (Ensifer medicae): dnaE2, Error-prone DNA polymerase (A6UDW8; by sequence model)
- Snake adenovirus serotype 1 (SnAdV-1): POL, DNA polymerase (Q8QNT0; by sequence model)
- Soybean chlorotic mottle virus: ORF V, Enzymatic polyprotein (P15629; by sequence model)
- Spodoptera frugiperda ascovirus 1a (SfAV-1a): ORF1, DNA polymerase (Q779J8)
- Squirrel monkey retrovirus (SMRV-H) (SMRV-HLB): pol, Gag-Pro-Pol polyprotein (P03364; by sequence model)
- Staphylococcus aureus: polC, DNA polymerase III PolC-type (P0C1P9; by sequence model)
- Staphylococcus aureus (strain COL): dinB, DNA polymerase IV (Q5HEM7; by sequence model); dnaE, DNA polymerase III subunit alpha (Q5HF71); polC, DNA polymerase III PolC-type (Q5HGG7; by sequence model)
- Staphylococcus aureus (strain JH1): dinB, DNA polymerase IV (A6U2Z9; by sequence model)
- Staphylococcus aureus (strain JH9): dinB, DNA polymerase IV (A5IU61; by sequence model)
- Staphylococcus aureus (strain MRSA252): dinB, DNA polymerase IV (Q6GFG2; by sequence model); dnaE, DNA polymerase III subunit alpha (Q6GG04); polC, DNA polymerase III PolC-type (Q6GHH1; by sequence model)
- Staphylococcus aureus (strain MSSA476): dinB, DNA polymerase IV (Q6G838; by sequence model); dnaE, DNA polymerase III subunit alpha (Q6G8M4); polC, DNA polymerase III PolC-type (Q6G9U9; by sequence model)
- Staphylococcus aureus (strain MW2): dinB, DNA polymerase IV (P58964; by sequence model); polC, DNA polymerase III PolC-type (P68852; by sequence model); dnaE, DNA polymerase III subunit alpha (Q8NW58)
- Staphylococcus aureus (strain Mu3 / ATCC 700698): polC, DNA polymerase III PolC-type (A7X1P4; by sequence model); dinB, DNA polymerase IV (A7X420; by sequence model)
- Staphylococcus aureus (strain Mu50 / ATCC 700699): dnaE, DNA polymerase III subunit alpha (P63979); polC, DNA polymerase III PolC-type (P63981; by sequence model); dinB, DNA polymerase IV (P63991; by sequence model)
- Staphylococcus aureus (strain N315): dnaE, DNA polymerase III subunit alpha (P63980); polC, DNA polymerase III PolC-type (P63982; by sequence model); dinB, DNA polymerase IV (P63992; by sequence model)
- Staphylococcus aureus (strain NCTC 8325 / PS 47): polC, DNA polymerase III PolC-type (Q2G1Z8; by sequence model); dnaE, DNA polymerase III subunit alpha (Q9F1K0)
- Staphylococcus aureus (strain Newman): polC, DNA polymerase III PolC-type (A6QGG4; by sequence model); dinB, DNA polymerase IV (A6QIC3; by sequence model)
- Staphylococcus aureus (strain USA300): polC, DNA polymerase III PolC-type (Q2FHH4; by sequence model)
- Staphylococcus aureus (strain bovine RF122 / ET3-1): dinB, DNA polymerase IV (Q2YU32; by sequence model); polC, DNA polymerase III PolC-type (Q2YXK4; by sequence model)
- Staphylococcus carnosus (strain TM300): dinB, DNA polymerase IV (B9DMT3; by sequence model)
- Staphylococcus epidermidis (strain ATCC 12228 / FDA PCI 1200): dinB, DNA polymerase IV (Q8CNP3; by sequence model); dnaE, DNA polymerase III subunit alpha (Q8CNX0); polC, DNA polymerase III PolC-type (Q8CPG6; by sequence model)
- Staphylococcus epidermidis (strain ATCC 35984 / DSM 28319 / BCRC 17069 / CCUG 31568 / BM 3577 / RP62A): dinB, DNA polymerase IV (Q5HN39; by sequence model); dnaE, DNA polymerase III subunit alpha (Q5HNK2); polC, DNA polymerase III PolC-type (Q5HPS7; by sequence model)
- Staphylococcus haemolyticus (strain JCSC1435): polC, DNA polymerase III PolC-type (Q4L5W6; by sequence model); dinB, DNA polymerase IV (Q4L7K8; by sequence model)
- Staphylococcus saprophyticus subsp. saprophyticus (strain ATCC 15305 / DSM 20229 / NCIMB 8711 / NCTC 7292 / S-41): polC, DNA polymerase III PolC-type (Q49X49; by sequence model); dinB, DNA polymerase IV (Q49YT9; by sequence model)
- Stenotrophomonas maltophilia (strain K279a): dinB, DNA polymerase IV (B2FLR2; by sequence model)
- Stenotrophomonas maltophilia (strain R551-3): dinB, DNA polymerase IV (B4SIF5; by sequence model)
- Sterkiella nova (Ciliate) (Oxytricha nova): DNA polymerase alpha catalytic subunit (Q94636)
- Streptococcus agalactiae serotype III (strain NEM316): polC, DNA polymerase III PolC-type (P63983; by sequence model); dinB, DNA polymerase IV (Q8E3I8; by sequence model)
- Streptococcus agalactiae serotype Ia (strain ATCC 27591 / A909 / CDC SS700): dinB, DNA polymerase IV (Q3JZG9; by sequence model)
- Streptococcus agalactiae serotype V (strain ATCC BAA-611 / 2603 V/R): polC, DNA polymerase III PolC-type (P63984; by sequence model); dinB, DNA polymerase IV (Q8DXW9; by sequence model)
- Streptococcus gordonii (strain Challis / ATCC 35105 / BCRC 15272 / CH1 / DL1 / V288): dinB, DNA polymerase IV (A8AUV7; by sequence model)
- Streptococcus mutans serotype c (strain ATCC 700610 / UA159): dinB, DNA polymerase IV (Q8DVR7; by sequence model); polC, DNA polymerase III PolC-type (Q8DWE0; by sequence model)
- Streptococcus phage Cp-1 (Bacteriophage Cp-1): 5, DNA polymerase (Q37989)
- Streptococcus pneumoniae (strain ATCC BAA-255 / R6): polA, DNA polymerase I (P59200); dinB, DNA polymerase IV (Q8DQZ7; by sequence model); polC, DNA polymerase III PolC-type (Q8DRA5; by sequence model)
- Streptococcus pneumoniae serotype 2 (strain D39 / NCTC 7466): dinB, DNA polymerase IV (Q04M21; by sequence model); polC, DNA polymerase III PolC-type (Q04MH6; by sequence model)
- Streptococcus pneumoniae serotype 4 (strain ATCC BAA-334 / TIGR4): polA, DNA polymerase I (P59199); dinB, DNA polymerase IV (Q97SC7; by sequence model); polC, DNA polymerase III PolC-type (Q97SQ2; by sequence model)
- Streptococcus pyogenes: polC, DNA polymerase III PolC-type (P0C0B7; by sequence model); dnaE, DNA polymerase III subunit alpha (P0C0F2)
- Streptococcus pyogenes serotype M1: polC, DNA polymerase III PolC-type (P0C0B8; by sequence model); dnaE, DNA polymerase III subunit alpha (P0C0F3); dinB, DNA polymerase IV (Q99Y66; by sequence model)
- Streptococcus pyogenes serotype M12 (strain MGAS2096): polC, DNA polymerase III PolC-type (Q1J9R4; by sequence model); dinB, DNA polymerase IV (Q1JA16; by sequence model)
- Streptococcus pyogenes serotype M12 (strain MGAS9429): polC, DNA polymerase III PolC-type (Q1JJW3; by sequence model); dinB, DNA polymerase IV (Q1JK63; by sequence model)
- Streptococcus pyogenes serotype M18 (strain MGAS8232): polC, DNA polymerase III PolC-type (Q8NZB5; by sequence model); dinB, DNA polymerase IV (Q8NZI1; by sequence model); dnaE, DNA polymerase III subunit alpha (Q8P0S5)
- Streptococcus pyogenes serotype M2 (strain MGAS10270): polC, DNA polymerase III PolC-type (Q1JEV4; by sequence model); dinB, DNA polymerase IV (Q1JF59; by sequence model)
- Streptococcus pyogenes serotype M28 (strain MGAS6180): polC, DNA polymerase III PolC-type (Q48R90; by sequence model); dinB, DNA polymerase IV (Q48RJ4; by sequence model)
- Streptococcus pyogenes serotype M3 (strain ATCC BAA-595 / MGAS315): dnaE, DNA polymerase III subunit alpha (P0DA74); polC, DNA polymerase III polC-type (P0DA76; by sequence model); dinB, DNA polymerase IV (P0DA78; by sequence model)
- Streptococcus pyogenes serotype M3 (strain SSI-1): dnaE, DNA polymerase III subunit alpha (P0DA75); polC, DNA polymerase III polC-type (P0DA77; by sequence model); dinB, DNA polymerase IV (P0DA79; by sequence model)
- Streptococcus pyogenes serotype M4 (strain MGAS10750): polC, DNA polymerase III PolC-type (Q1J4M0; by sequence model); dinB, DNA polymerase IV (Q1J509; by sequence model)
- Streptococcus pyogenes serotype M5 (strain Manfredo): dinB, DNA polymerase IV (A2RCQ1; by sequence model); polC, DNA polymerase III PolC-type (A2RGI3; by sequence model)
- Streptococcus pyogenes serotype M6 (strain ATCC BAA-946 / MGAS10394): polC, DNA polymerase III PolC-type (Q5X9U8; by sequence model); dinB, DNA polymerase IV (Q5XA48; by sequence model); dnaE, DNA polymerase III subunit alpha (Q5XBV1)
- Streptococcus sanguinis (strain SK36): dinB, DNA polymerase IV (A3CKU4; by sequence model); polC, DNA polymerase III PolC-type (A3CQI2; by sequence model)
- Streptococcus suis (strain 05ZYH33): polC, DNA polymerase III PolC-type (A4VXT1; by sequence model)
- Streptococcus suis (strain 98HAH33): dinB, DNA polymerase IV (A4VZ21; by sequence model); polC, DNA polymerase III PolC-type (A4W428; by sequence model)
- Streptococcus thermophilus (strain ATCC BAA-250 / LMG 18311): dinB, DNA polymerase IV (Q5M2Y5; by sequence model); polC, DNA polymerase III PolC-type (Q5M6H0; by sequence model)
- Streptococcus thermophilus (strain ATCC BAA-491 / LMD-9): dinB, DNA polymerase IV (Q03J54; by sequence model); polC, DNA polymerase III PolC-type (Q03MX3; by sequence model)
- Streptococcus thermophilus (strain CNRZ 1066): dinB, DNA polymerase IV (Q5LYC2; by sequence model); polC, DNA polymerase III PolC-type (Q5M1Y0; by sequence model)
- Streptomyces coelicolor (strain ATCC BAA-471 / A3(2) / M145): dinB, DNA polymerase IV (Q9AK82; by sequence model); dnaE, DNA polymerase III subunit alpha (Q9Z618)
- Sulfolobus acidocaldarius (strain ATCC 33909 / DSM 639 / JCM 8929 / NBRC 15157 / NCIMB 11770): dpo1, DNA polymerase 1 (P95690); dbh, DNA polymerase IV (Q4JB80; by sequence model)
- Sulfurisphaera ohwakuensis: pol-alpha, DNA polymerase 1 (O50607)
- Sulfurisphaera tokodaii (strain DSM 16993 / JCM 10545 / NBRC 100140 / 7) (Sulfolobus tokodaii): dbh, DNA polymerase IV (Q974T8; by sequence model)
- Symbiobacterium thermophilum (strain DSM 24528 / JCM 14929 / IAM 14863 / T): dnaE2, Error-prone DNA polymerase (Q67N73; by sequence model); dinB, DNA polymerase IV (Q67QM6; by sequence model)
- Synechocystis sp. (strain ATCC 27184 / PCC 6803 / Kazusa): dnaE-N, DNA polymerase III subunit alpha (P74750); polA, DNA polymerase I (Q55971)
- Teredinibacter turnerae (strain ATCC 39867 / T7901): dnaE2, Error-prone DNA polymerase (C5BNE0; by sequence model)
- Tetradesmus obliquus (Green alga) (Acutodesmus obliquus): Probable reverse transcriptase (P19593; by sequence model)
- Tetrahymena thermophila: Telomerase component p80 (Q94818); Telomerase component p95 (Q94819)
- Thermococcus aggregans: pol, DNA polymerase (O33845)
- Thermococcus fumicolans: pol, DNA polymerase (P74918)
- Thermococcus gorgonarius: pol, DNA polymerase (P56689)
- Thermococcus hydrothermalis: pol, DNA polymerase (Q9HH05)
- Thermococcus litoralis: pol, DNA polymerase (P30317)
- Thermococcus sp. (strain 9oN-7): pol, DNA polymerase (Q56366)
- Thermococcus sp. (strain GE8): pol, DNA polymerase (Q9HH84)
- Thermoplasma acidophilum (strain ATCC 25905 / DSM 1728 / JCM 9062 / NBRC 15155 / AMRC-C165): polB, DNA polymerase II small subunit (Q9HLK5); polC, DNA polymerase II large subunit (Q9HM33)
- Thermoplasma volcanium (strain ATCC 51530 / DSM 4299 / JCM 9571 / NBRC 15438 / GSS1): polC, DNA polymerase II large subunit (Q97CR6)
- Thermotoga maritima (strain ATCC 43589 / DSM 3109 / JCM 10099 / NBRC 100826 / MSB8): polC, DNA polymerase III PolC-type (Q9ZHF6; by sequence model); dnaE, DNA polymerase III subunit alpha (Q9ZHG4)
- Thermotoga petrophila (strain ATCC BAA-488 / DSM 13995 / JCM 10881 / RKU-1): polC, DNA polymerase III PolC-type (A5IJJ8; by sequence model)
- Thermus aquaticus: polA, DNA polymerase I, thermostable (P19821; by similarity); dnaE, DNA polymerase III subunit alpha (Q9XDH5)
- Thermus filiformis: polA, DNA polymerase I, thermostable (O52225; by similarity)
- Thermus thermophilus: polA, DNA polymerase I, thermostable (P30313; by similarity)
- Thermus thermophilus (strain ATCC 27634 / DSM 579 / HB8): polA, DNA polymerase I, thermostable (P52028; by similarity)
- Tree shrew adenovirus serotype 1 (TSAdV-1) (Tupaia adenovirus 1): POL, DNA polymerase (Q88469)
- Treponema denticola (strain ATCC 35405 / DSM 14222 / CIP 103919 / JCM 8153 / KCTC 15104): dinB, DNA polymerase IV (Q73P36; by sequence model)
- Treponema pallidum (strain DSM 117211 / Nichols): dnaQ, DNA polymerase III subunit epsilon (O83649); dnaE, DNA polymerase III subunit alpha (O83675); polA, DNA polymerase I (P74933)
- Trichoplusia ni ascovirus 2c (TnAV-2c): ORF1, DNA polymerase (Q4U3V0)
- Trypanosoma brucei brucei: DNA polymerase alpha catalytic subunit (P27727)
- Trypanosoma brucei gambiense: Retrotransposable element SLACS 132 kDa protein (P15594; by sequence model)
- Tupaiid herpesvirus (strain 2) (TuHV-2) (Herpesvirus tupaia (strain 2)): DPOL, DNA polymerase catalytic subunit (Q9YUS2)
- Tupaiid herpesvirus 1 (strain 1) (TuHV-1) (Herpesvirus tupaia (strain 1)): DPOL, DNA polymerase catalytic subunit (Q9YUS3)
- Ureaplasma parvum serovar 3 (strain ATCC 27815 / 27 / NCTC 11736): dinB, DNA polymerase IV (B1AJ79; by sequence model)
- Ureaplasma parvum serovar 3 (strain ATCC 700970): dinB, DNA polymerase IV (Q9PQ53; by sequence model); dnaE, DNA polymerase III subunit alpha (Q9PQ74); polC, DNA polymerase III PolC-type (Q9PQB4; by sequence model)
- Ureaplasma urealyticum serovar 10 (strain ATCC 33699 / Western): dinB, DNA polymerase IV (B5ZBT4; by sequence model)
- Vaccinia virus (strain Ankara) (VACV): OPG071, DNA polymerase (O57191; by similarity)
- Vaccinia virus (strain Copenhagen) (VACV): OPG071, DNA polymerase (P20509; by similarity)
- Vaccinia virus (strain Western Reserve) (VACV) (Vaccinia virus (strain WR)): OPG071, DNA polymerase (P06856)
- Varicella-zoster virus (strain Dumas) (HHV-3) (Human herpesvirus 3): ORF28, DNA polymerase catalytic subunit (P09252)
- Varicella-zoster virus (strain Oka vaccine) (HHV-3) (Human herpesvirus 3): ORF28, DNA polymerase catalytic subunit (Q4JQU7)
- Variola virus: OPG071, DNA polymerase (P0DOO6; by similarity)
- Variola virus (isolate Human/India/Ind3/1967) (VARV) (Smallpox virus): OPG071, DNA polymerase (P0DOO5; by similarity)
- Vibrio campbellii (strain ATCC BAA-1116): dnaE2, Error-prone DNA polymerase (A7MUN4; by sequence model)
- Vibrio cholerae serotype O1 (strain ATCC 39315 / El Tor Inaba N16961): dnaE, DNA polymerase III subunit alpha (P52022); dinB, DNA polymerase IV (Q9KPS5; by sequence model)
- Vibrio cholerae serotype O1 (strain ATCC 39541 / Classical Ogawa 395 / O395): dinB, DNA polymerase IV (A5F5Y1; by sequence model)
- Vibrio cholerae serotype O1 (strain M66-2): dinB, DNA polymerase IV (C3LQ59; by sequence model)
- Vibrio cholerae serotype O1 biovar El Tor: ret, Retron Vc95 reverse transcriptase (P0DV94; by sequence model)
- Vibrio parahaemolyticus serotype O3:K6 (strain RIMD 2210633): dinB, DNA polymerase IV (Q87MB4; by sequence model); dnaE2, Error-prone DNA polymerase (Q87N39; by sequence model)
- Vibrio phage KVP40 (isolate Vibrio parahaemolyticus/Japan/Matsuzaki/1991) (KVP40) (Bacteriophage KVP40): 43, DNA-directed DNA polymerase (Q6WI70; by sequence model)
- Vibrio vulnificus (strain CMCP6): dnaE2, Error-prone DNA polymerase (Q8D8I6; by sequence model); dinB, DNA polymerase IV (Q8DBI7; by sequence model)
- Vibrio vulnificus (strain YJ016): dinB, DNA polymerase IV (Q7MID6; by sequence model); dnaE2, Error-prone DNA polymerase (Q7MLY4; by sequence model)
- Walleye dermal sarcoma virus (WDSV): gag-pol, Gag-Pol polyprotein (O92815; by sequence model)
- Woodchuck hepatitis B virus (isolate 1) (WHV): P, Protein P (P03160; by sequence model)
- Woodchuck hepatitis B virus (isolate 2) (WHV): P, Protein P (P06275; by sequence model)
- Woodchuck hepatitis B virus (isolate 59) (WHV): P, Protein P (P12899; by sequence model)
- Woodchuck hepatitis B virus (isolate 7) (WHV): P, Protein P (P12898; by sequence model)
- Woodchuck hepatitis B virus (isolate 8) (WHV): P, Protein P (P17396; by sequence model)
- Woodchuck hepatitis B virus (isolate w64/pWS23) (WHV): P, Protein P (P11292; by sequence model)
- Woolly monkey hepatitis B virus (isolate Louisville) (WMHBV): P, Protein P (O71304; by sequence model)
- Woolly monkey sarcoma virus (WMSV) (Simian sarcoma-associated virus): pol, Gag-Pol polyprotein (P03359; by sequence model)
- Xanthomonas campestris pv. campestris (strain 8004): dinB, DNA polymerase IV (Q4UQI2; by sequence model); dnaE2, Error-prone DNA polymerase (Q4URY1; by sequence model)
- Xanthomonas campestris pv. campestris (strain ATCC 33913 / DSM 3586 / NCPPB 528 / LMG 568 / P 25): dnaE2, Error-prone DNA polymerase (Q8PBL8; by sequence model); dinB, DNA polymerase IV (Q8PCW8; by sequence model)
- Xanthomonas campestris pv. campestris (strain B100): dnaE2, Error-prone DNA polymerase (B0RY89; by sequence model)
- Xanthomonas citri pv. citri (strain 306): dinB, DNA polymerase IV (Q8PGJ4; by sequence model); dnaE2, Error-prone DNA polymerase (Q8PN74; by sequence model)
- Xanthomonas euvesicatoria pv. vesicatoria (strain 85-10) (Xanthomonas campestris pv. vesicatoria): dinB, DNA polymerase IV (Q3BP42; by sequence model); dnaE2, Error-prone DNA polymerase (Q3BWA6; by sequence model)
- Xanthomonas oryzae pv. oryzae (strain KACC10331 / KXO85): dnaE2, Error-prone DNA polymerase (Q5GX78; by sequence model)
- Xanthomonas oryzae pv. oryzae (strain MAFF 311018): dinB, DNA polymerase IV (Q2P7M9; by sequence model)
- Xanthomonas oryzae pv. oryzae (strain PXO99A): dnaE2, Error-prone DNA polymerase (B2SI43; by sequence model)
- Xenopus laevis (African clawed frog): polb, DNA polymerase beta (O57383; by similarity); dntt, DNA nucleotidylexotransferase (P42118; by similarity); polg, DNA polymerase subunit gamma-1 (Q91684); pola1, DNA polymerase alpha catalytic subunit (Q9DE46)
- Xenotropic MuLV-related virus (isolate VP35) (XMRV): gag-pol, Gag-Pol polyprotein (Q2F7J3; by sequence model)
- Xenotropic MuLV-related virus (isolate VP42) (XMRV): gag-pol, Gag-Pol polyprotein (Q2F7J0; by sequence model)
- Xenotropic MuLV-related virus (isolate VP62) (XMRV): gag-pol, Gag-Pol polyprotein (A1Z651; by sequence model)
- Xylella fastidiosa (strain 9a5c): dnaE, DNA polymerase III subunit alpha (Q9PGU4)
- Xylella fastidiosa (strain Temecula1 / ATCC 700964): dnaE, DNA polymerase III subunit alpha (Q87EY0)
- Yarrowia lipolytica (strain CLIB 122 / E 150) (Yeast) (Candida lipolytica): POL2, DNA polymerase epsilon catalytic subunit A (Q6C4J0; by similarity)
- Yersinia enterocolitica serotype O:8 / biotype 1B (strain NCTC 13174 / 8081): dinB, DNA polymerase IV (A1JNY3; by sequence model)
- Yersinia pestis: dnaE, DNA polymerase III subunit alpha (O68770); holB, DNA polymerase III subunit delta' (O69170); dinB, DNA polymerase IV (Q8ZBZ9; by sequence model)
- Yersinia pestis (strain Pestoides F): dinB, DNA polymerase IV (A4TPK8; by sequence model)
- Yersinia pestis bv. Antiqua (strain Antiqua): dinB, DNA polymerase IV (Q1C4D9; by sequence model)
- Yersinia pestis bv. Antiqua (strain Nepal516): dinB, DNA polymerase IV (Q1CLD4; by sequence model)
- Yersinia pseudotuberculosis serotype I (strain IP32953): dinB, DNA polymerase IV (Q66DZ7; by sequence model)
